Organism: Homo sapiens

Regulation collected from pathway and interaction resources:
E2F4 (Transcription factor E2F4) regulates transcription of [this gene product] [HTRIdb; PMID 17531812]

Intercellular roles and location: cell surface, plasma membrane, receptor, transmembrane

Target: OR14J1
Identifier: Q9UGF5
Protein name: Olfactory receptor 14J1